Left side:
- a 14alpha-formyl steroid [14α-formyl steroid]: CHEBI:176902; formula C20H31OR, charge 0; SMILES *C1CC[C@@]2(C=O)C3CCC4CCCCC4(C)C3CCC12C
- reduced [NADPH--hemoprotein reductase]: GENERIC:11964; reactive part FMNH2 (CHEBI:57618)
- O2 [dioxygen]: CHEBI:15379; formula O2, charge 0; SMILES O=O
Right side:
- a Delta(14) steroid [Δ14 steroid]: CHEBI:138031; formula C19H29R, charge 0; SMILES *C1CC=C2C3CCC4CCCCC4(C)C3CCC21C
- formate: CHEBI:15740; formula CHO2, charge -1; SMILES O=C[O-]
- oxidized [NADPH--hemoprotein reductase]: GENERIC:11965; reactive part FMN (CHEBI:58210)
- H2O [water]: CHEBI:15377; formula H2O, charge 0; SMILES O
- 2 x H(+) [hydron]: CHEBI:15378; formula H, charge 1; SMILES [H+]
Reaction SMILES (left to right): *C1CC[C@@]2(C=O)C3CCC4CCCCC4(C)C3CCC12C.CC1=C(C)C=C2C(=C1)NC1=C(NC(=O)NC1=O)N2C[C@H](O)[C@H](O)[C@H](O)COP(=O)([O-])[O-].O=O>>*C1CC=C2C3CCC4CCCCC4(C)C3CCC21C.[H]C(=O)[O-].CC1=C(C)C=C2C(=C1)/N=C1/C(=O)[N-]C(=O)N=C1N2C[C@H](O)[C@H](O)[C@H](O)COP(=O)([O-])[O-].[H]O[H].[H+].[H+]
Status: approved, chemically balanced.

Enzymes curated in Swiss-Prot (30 proteins, 26 organisms):
- Rattus norvegicus (Rat): Cyp51a1, Lanosterol 14-alpha demethylase (Q64654; physiological direction left-to-right; experimental; PMID:3782148)
- Saccharomyces cerevisiae (strain ATCC 204508 / S288c) (Baker's yeast): ERG11, Lanosterol 14-alpha demethylase CYP51 (P10614; physiological direction left-to-right; experimental; PMID:3543000)
- Aspergillus flavus (strain ATCC 200026 / FGSC A1120 / IAM 13836 / NRRL 3357 / JCM 12722 / SRRC 167): cyp51A, Sterol 14-alpha demethylase (B8N2C8; physiological direction left-to-right; by similarity); cyp51B, Sterol 14-alpha demethylase (B8NFL5; physiological direction left-to-right; by similarity); cyp51c, Sterol 14-alpha demethylase (B8NUK6; physiological direction left-to-right; by similarity)
- Aspergillus fumigatus (strain ATCC MYA-4609 / CBS 101355 / FGSC A1100 / Af293) (Neosartorya fumigata): cyp51B, Sterol 14-alpha demethylase cyp51B (E9QY26; physiological direction left-to-right; curator inference; PMID:26269599); cyp51A, Sterol 14-alpha demethylase cyp51A (Q4WNT5; physiological direction left-to-right; by similarity)
- Aspergillus nomiae NRRL (strain ATCC 15546 / NRRL 13137 / CBS 260.88 / M93): rstn2, Sterol 14-alpha demethylase rstn2 (A0A0L1JEW4; physiological direction left-to-right; by similarity)
- Aspergillus sclerotiorum: resB, Sterol 14-alpha demethylase resB (P0DXU9; physiological direction left-to-right; by similarity)
- Bos taurus (Bovine): CYP51A1, Lanosterol 14-alpha demethylase (Q4PJW3; physiological direction left-to-right; by similarity)
- Candida albicans (strain SC5314 / ATCC MYA-2876) (Yeast): ERG11, Lanosterol 14-alpha demethylase (P10613; physiological direction left-to-right; by similarity)
- Candida glabrata (strain ATCC 2001 / BCRC 20586 / JCM 3761 / NBRC 0622 / NRRL Y-65 / CBS 138) (Yeast) (Nakaseomyces glabratus): ERG11, Lanosterol 14-alpha demethylase (P50859; physiological direction left-to-right; by similarity)
- Candida tropicalis (Yeast): ERG11, Lanosterol 14-alpha demethylase (P14263; physiological direction left-to-right; by similarity)
- Cunninghamella elegans: CYP51, Lanosterol 14-alpha demethylase (Q9UVC3; physiological direction left-to-right; by similarity)
- Danio rerio (Zebrafish) (Brachydanio rerio): cyp51, Lanosterol 14-alpha demethylase (Q1JPY5; physiological direction left-to-right; curator inference; PMID:24361620)
- Dictyostelium discoideum (Social amoeba): cyp51, Probable lanosterol 14-alpha demethylase (Q1ZXH9; physiological direction left-to-right; by similarity)
- Eremothecium gossypii (strain ATCC 10895 / CBS 109.51 / FGSC 9923 / NRRL Y-1056) (Yeast) (Ashbya gossypii): ERG11, Lanosterol 14-alpha demethylase (Q759W0; physiological direction left-to-right; by similarity)
- Erysiphe necator (Grape powdery mildew) (Uncinula necator): CYP51, Eburicol 14-alpha-demethylase (O14442; physiological direction left-to-right; by similarity)
- Gibberella zeae (strain ATCC MYA-4620 / CBS 123657 / FGSC 9075 / NRRL 31084 / PH-1) (Wheat head blight fungus) (Fusarium graminearum): CYP51B, Sterol 14-alpha demethylase CYP51A (I1RBR4; physiological direction left-to-right; by similarity); CYP51A, Sterol 14-alpha demethylase CYP51A (I1RJR2; physiological direction left-to-right; by similarity)
- Homo sapiens (Human): CYP51A1, Lanosterol 14-alpha demethylase (Q16850; physiological direction left-to-right; by similarity)
- Macaca fascicularis (Crab-eating macaque) (Cynomolgus monkey): CYP51A1, Lanosterol 14-alpha demethylase (Q4R8S6; physiological direction left-to-right; by similarity)
- Mus musculus (Mouse): Cyp51a1, Lanosterol 14-alpha demethylase (Q8K0C4; physiological direction left-to-right; by similarity)
- Mycosarcoma maydis (Corn smut fungus) (Ustilago maydis): ERG11, Lanosterol 14-alpha demethylase (P49602; physiological direction left-to-right; by similarity)
- Penicillium italicum (Blue mold): CYP51, Eburicol 14-alpha-demethylase (Q12664; physiological direction left-to-right; by similarity)
- Pichia kudriavzevii (Yeast) (Issatchenkia orientalis): CYP51, Lanosterol 14-alpha demethylase (Q02315; physiological direction left-to-right; by similarity)
- Pongo abelii (Sumatran orangutan) (Pongo pygmaeus abelii): CYP51A1, Lanosterol 14-alpha demethylase (Q5RE72; physiological direction left-to-right; by similarity)
- Pyrenophora dematioidea (Helminthosporium dematioideum): ORF1, Sterol 14-alpha demethylase (P0DXV0; physiological direction left-to-right; by similarity)
- Schizosaccharomyces pombe (strain 972 / ATCC 24843) (Fission yeast): erg11, Lanosterol 14-alpha demethylase erg11 (Q09736; physiological direction left-to-right; by similarity)
- Sus scrofa (Pig): CYP51A1, Lanosterol 14-alpha demethylase (O46420; physiological direction left-to-right; by similarity)

Literature: PMID:16321980

These participants make up RHEA:68068: a 14alpha-formyl steroid + reduced [NADPH--hemoprotein reductase] + O2 = a Delta(14) steroid + formate + oxidized [NADPH--hemoprotein reductase] + H2O + 2 H(+)
Cross-references: MetaCyc RXN-19830; KEGG R12121
Comment: RHEA:68068 part of RHEA:54028
General form of 3 reaction(s):
- 32-oxo-24,25-dihydrolanosterol + reduced [NADPH--hemoprotein reductase] + O2 = 4,4-dimethyl-8,14-cholestadien-3beta-ol + formate + oxidized [NADPH--hemoprotein reductase] + H2O + 2 H(+) (RHEA:75083)
- 32-oxolanosterol + reduced [NADPH--hemoprotein reductase] + O2 = 4,4-dimethyl-5alpha-cholesta-8,14,24-trien-3beta-ol + formate + oxidized [NADPH--hemoprotein reductase] + H2O + 2 H(+) (RHEA:75111)
- 32-oxoeburicol + reduced [NADPH--hemoprotein reductase] + O2 = 14-demethyleburicol + formate + oxidized [NADPH--hemoprotein reductase] + H2O + 2 H(+) (RHEA:75435)
